TGFB signaling pathwayTGFB binds to its active receptors, such as SMAD proteins, which form a complex and translocate to the nucleus, regulating the expression of genes involved in specificity, differentiation, apoptosis, and the immune response
Translational drugs targeting cancer stem cells in triple-negative breast cancer. Felipe P. de Oliveira, et al. Mol Ther Oncol. 2025 Sep 18;33(3). PMC12269295, F6

TGF-β signaling pathwayTGF-β binds to its active receptors, such as SMAD proteins, which form a complex and translocate to the nucleus, regulating the expression of genes involved in specificity, differentiation, apoptosis, and the immune response. In noncanonical activation, the signal is transmitted via other pathways, such as the MAPK, PI3K/AKT, and Rho-type GTPase pathways, influencing processes such as migration, cell survival, and tissue remodeling
